N(1)-methyl-4-pyridone-5-carboxamide
Mus musculus, Comparative Toxicogenomics Database, MeSH C016590

N(1)-methyl-4-pyridone-5-carboxamide results in increased expression of mRNA:
- Vcam1 (PMID 38374343)

Interactions in context:
- ACMSD protein affects the abundance of N(1)-methyl-4-pyridone-5-carboxamide (PMID 38374343)
- [ACMSD protein affects the metabolism of Niacin] which affects the abundance of N(1)-methyl-4-pyridone-5-carboxamide (PMID 38374343)
- LEPR affects the abundance of N(1)-methyl-4-pyridone-5-carboxamide (PMID 20567778)

Effects on cell and tissue processes:
- N(1)-methyl-4-pyridone-5-carboxamide results in increased leukocyte migration, in Venules (PMID 38374343)
